Bcl11b: innate immunity interactions
Curated in InnateDB. Organism: Mus musculus.

- Batf physically associates with Bcl11b gene (physical association; Bcl11b DNA). electrophoretic mobility supershift assay, epithelial cell, embryonic kidney cell line, PMID 22983707
- Bcl11b physically associates with EPSTI1 promoter (physical association; Bcl11b DNA, EPSTI1 DNA). chromatin immunoprecipitation assay, epithelial cell, embryonic kidney cell line, PMID 24623795
- Bcl11b physically associates with PARP12 promoter (physical association; Bcl11b DNA). chromatin immunoprecipitation assay, epithelial cell, embryonic kidney cell line, PMID 24623795
- Fosl2 physically associates with Bcl11b gene (physical association; Bcl11b DNA). electrophoretic mobility supershift assay, epithelial cell, embryonic kidney cell line, PMID 22983707
- Irf4 physically associates with Bcl11b gene (physical association; Bcl11b DNA). electrophoretic mobility supershift assay, epithelial cell, embryonic kidney cell line, PMID 22983707
- Jun physically associates with Bcl11b gene (physical association; Bcl11b DNA). electrophoretic mobility supershift assay, epithelial cell, embryonic kidney cell line, PMID 22983707
- Junb physically associates with Bcl11b gene (physical association; Bcl11b DNA). electrophoretic mobility supershift assay, epithelial cell, embryonic kidney cell line, PMID 22983707